MNXR116309: RXN-10085.c

Reaction: succinyl-CoA (MNXM1104774) + 4-Methyl-3-oxoadipate (MNXM8145) = 2 H(+) (MNXM1) + succinate (MNXM25) + 4-methyl-3-oxoadipyl-CoA (MNXM8146)
Mass and charge balanced.
Compounds:
- succinyl-CoA (MNXM1104774; chebi:57292), C25H35N7O19P3S, charge -5, SMILES CC(C)(COP(=O)([O-])OP(=O)([O-])OC[C@H]1O[C@@H](N2C=NC3=C2N=CN=C3N)[C@H](O)[C@@H]1OP(=O)([O-])[O-])[C@@H](O)C(=O)NCCC(=O)NCCSC(=O)CCC(=O)[O-]
- 4-Methyl-3-oxoadipate (MNXM8145; chebi:81663), C7H10O5, charge 0, SMILES CC(CC(=O)O)C(=O)CC(=O)O
- H(+) (MNXM1; mnx:PROTON), H, charge 1, SMILES [H+]
- succinate (MNXM25; chebi:30031), C4H4O4, charge -2, SMILES O=C([O-])CCC(=O)[O-]
- 4-methyl-3-oxoadipyl-CoA (MNXM8146; metacycM:CPD-10832), C28H39N7O20P3S, charge -5, SMILES CC(CC(=O)[O-])C(=O)CC(=O)SCCNC(=O)CCNC(=O)[C@H](O)C(C)(C)COP(=O)([O-])OP(=O)([O-])OC[C@H]1O[C@@H](N2C=NC3=C2N=CN=C3N)[C@H](O)[C@@H]1OP(=O)([O-])[O-]
EC numbers: 2.8.3.6 (3-oxoadipate CoA-transferase)

The same reaction in each source database:
- MetaCyc RXN-10085: succinyl-CoA + 4-methyl-3-oxoadipate => succinate + 4-methyl-3-oxoadipyl-CoA
- ModelSEED rxn20844 (RXN-10085.c): Succinyl-CoA + 4-Methyl-3-oxoadipate = Succinate + 4-methyl-3-ketoadipyl-CoA
